Reaction: UDP (MNXM1102128) + L-Rhamnose-rhamnogalacturonan (MNXM735760) = UDP-beta-L-rhamnose (MNXM1104675) + alpha-D-galacturonate-[rhamnogalacturonan I oligosaccharide] (MNXM8493)
Not balanced or not checked.
Compounds:
- UDP (MNXM1102128; chebi:58223), C9H11N2O12P2, charge -3, SMILES O=C1C=CN([C@@H]2O[C@H](COP(=O)([O-])OP(=O)([O-])[O-])[C@@H](O)[C@H]2O)C(=O)N1
- L-Rhamnose-rhamnogalacturonan (MNXM735760; seedM:cpd27370), C6H11O5*, charge 0, SMILES [*]O[C@@H]1O[C@@H](C)[C@H](O)[C@@H](O)[C@H]1O
- UDP-beta-L-rhamnose (MNXM1104675; chebi:83836), C15H22N2O16P2, charge -2, SMILES C[C@@H]1O[C@H](OP(=O)([O-])OP(=O)([O-])OC[C@H]2O[C@@H](N3C=CC(=O)NC3=O)[C@H](O)[C@@H]2O)[C@H](O)[C@H](O)[C@H]1O
- alpha-D-galacturonate-[rhamnogalacturonan I oligosaccharide] (MNXM8493; metacycM:D-galacturonate-rhamnogalacturonan), C6H8O7*, charge -1, SMILES [*]O[C@H]1O[C@H](C(=O)[O-])[C@H](O)[C@H](O)[C@H]1O

The same reaction in each source database:
- ModelSEED: UDP-L-rhamnose + D-galacturonate-rhamnogalacturonan = UDP + L-Rhamnose-rhamnogalacturonan

Names: rhamnogalacturonan I rhamnosyltransferase
EC numbers: 2.4.1.351 (rhamnogalacturonan I rhamnosyltransferase)
Source identifiers: ModelSEED rxn46769
MetaNetX MNXR187064
